A drug group

Class:
* Metabolizing enzyme substrate

Name of this drug group: ADA substrate
KEGG drug group DG02983

Members:
* D05134  Nelarabine (JAN/USAN/INN); Nelzarabine (USAN)  <JP/US>
